Srf (MGI:MGI:106658)
GO-CAM causal activity model. Organism: Mus musculus.

Annotated activities:
- Srf has DNA binding [PMID 21098124]
- Srf has DNA-binding transcription activator activity, RNA polymerase II-specific; input Hacd1; occurs in myoblast [PMID 22106411]
- Srf has DNA-binding transcription factor activity; input Cdk16 [PMID 20534669]
- Srf has DNA-binding transcription factor activity [PMID 12525493]
- Srf has DNA-binding transcription factor activity, RNA polymerase II-specific [PMID 21379568]
- Srf has RNA polymerase II cis-regulatory region sequence-specific DNA binding; input Barx2 [PMID 12486129]
- Srf has RNA polymerase II cis-regulatory region sequence-specific DNA binding [PMID 11278942]
- Srf has RNA polymerase II cis-regulatory region sequence-specific DNA binding; input Actc1 [PMID 8900044]
- Srf has RNA polymerase II cis-regulatory region sequence-specific DNA binding; input Tagln [PMID 17030628]
- Srf has RNA polymerase II cis-regulatory region sequence-specific DNA binding; input Cald1 [PMID 17030628]
- Srf has chromatin DNA binding; input Acta2 [PMID 18458156]
- Srf has chromatin binding [PMID 21379568]
- Srf acts causally upstream of or within megakaryocyte development (occurs in spleen) [PMID 20525922]
- Srf acts causally upstream of or within positive regulation of axon extension [PMID 24623780]
- Srf acts causally upstream of or within cell-matrix adhesion (occurs in embryo) [PMID 21401944]
- Srf acts causally upstream of or within stress fiber assembly (occurs in platelet) [PMID 20525922]
- Srf acts causally upstream of or within establishment of skin barrier [PMID 20047077]
- Srf acts causally upstream of or within cell-cell adhesion (occurs in endothelial cell; occurs in embryo) [PMID 21401944]
- Srf acts causally upstream of or within face development [PMID 18952847]
- Srf acts causally upstream of or within actin filament organization (occurs in cardiovascular system; occurs in blood vessel endothelial cell) [PMID 18804439]
- Srf acts causally upstream of or within trachea cartilage development [PMID 24218621]
- Srf acts causally upstream of or within epithelial structure maintenance [PMID 20047077]
- Srf acts causally upstream of or within regulation of DNA-templated transcription [PMID 12525493]
- Srf acts causally upstream of or within in utero embryonic development [PMID 9799237]
- Srf acts causally upstream of or within cell-matrix adhesion [PMID 20709909]
- Srf acts causally upstream of or within contractile actin filament bundle assembly (occurs in embryo) [PMID 15569937]
- Srf acts causally upstream of or within actin cytoskeleton organization (occurs in keratinocyte) [PMID 20047077]
- Srf acts causally upstream of or within heart looping [PMID 15929941]
- Srf acts causally upstream of or within cardiac vascular smooth muscle cell differentiation (occurs in embryo) [PMID 15569937]
- Srf acts causally upstream of or within heart development (results in development of atrioventricular canal) [PMID 15929941]
- Srf acts causally upstream of or within positive regulation of cell differentiation [GO_REF:0000008]
- Srf acts causally upstream of or within muscle cell cellular homeostasis (occurs in skeletal musculature) [PMID 15647354]
- Srf acts causally upstream of or within leukocyte differentiation [PMID 20709909]
- Srf acts causally upstream of or within mesoderm formation [PMID 9799237]
- Srf acts causally upstream of or within heart development (results in development of heart) [PMID 15169892]
- Srf acts causally upstream of or within positive regulation of transcription by RNA polymerase II (input Sftpa1) [PMID 16510470]
- Srf acts causally upstream of or within associative learning [PMID 16600861]
- Srf acts causally upstream of or within eyelid development in camera-type eye [PMID 20047077]
- Srf acts causally upstream of or within positive regulation of transcription by RNA polymerase II (input Mylk) [PMID 11278942]
- Srf acts causally upstream of or within positive regulation of transcription by RNA polymerase II (input Lpp) [PMID 18511849]
- Srf acts causally upstream of or within primitive streak formation [PMID 9799237]
- Srf acts causally upstream of or within lung morphogenesis [PMID 24218621]
- Srf acts causally upstream of or within dorsal aorta morphogenesis [PMID 15569937]
- Srf acts causally upstream of or within cell migration involved in sprouting angiogenesis (occurs in cardiovascular system; results in movement of blood vessel endothelial cell) [PMID 18804439]
- Srf acts causally upstream of or within skin morphogenesis [PMID 20047077]
- Srf acts causally upstream of or within lung smooth muscle development [PMID 24218621]
- Srf acts causally upstream of or within positive regulation of DNA-templated transcription (input Cdk16) [PMID 20534669]
- Srf acts causally upstream of or within heart trabecula formation [PMID 15569937]
- Srf acts causally upstream of or within positive regulation of transcription by RNA polymerase II (input Sftpc) [PMID 16510470]
- Srf acts causally upstream of or within platelet formation [PMID 20709909]
- Srf acts causally upstream of or within cardiac myofibril assembly (occurs in embryo) [PMID 15569937]
- Srf acts causally upstream of or within bronchus cartilage development [PMID 24218621]
- Srf acts causally upstream of or within erythrocyte development [PMID 20709909]
- Srf acts causally upstream of or within regulation of cell adhesion [PMID 18804439]
- Srf acts causally upstream of or within tangential migration from the subventricular zone to the olfactory bulb [PMID 15837932]
- Srf acts causally upstream of or within neuron migration [PMID 15837932]
- Srf acts causally upstream of or within positive thymic T cell selection [PMID 21098124]
- Srf acts causally upstream of or within platelet activation [PMID 20525922]
- Srf acts causally upstream of or within megakaryocyte development (occurs in bone marrow) [PMID 20525922]
- Srf acts causally upstream of or within long-term synaptic depression [PMID 16600861]
- Srf acts causally upstream of or within positive regulation of transcription by RNA polymerase II [PMID 8900044]
- Srf acts causally upstream of or within epithelial cell-cell adhesion [PMID 20047077]
- Srf acts causally upstream of or within thymus development [PMID 18952847]
- Srf acts causally upstream of or within megakaryocyte development [PMID 20709909]
- Srf acts causally upstream of or within positive regulation of filopodium assembly [PMID 18804439]
- Srf acts causally upstream of or within hematopoietic stem cell differentiation (occurs in bone marrow; results in acquisition of features of hematopoietic stem cell) [PMID 20709909]
- Srf acts causally upstream of or within developmental growth [PMID 9799237]
- Srf acts causally upstream of or within neuron projection development [PMID 19357276]
- Srf acts causally upstream of or within heart development (results in development of primitive ventricle) [PMID 15929941]
- Srf acts causally upstream of or within stress fiber assembly (occurs in megakaryocyte) [PMID 20525922]
- Srf acts causally upstream of or within bicellular tight junction assembly (occurs in keratinocyte) [PMID 20047077]
- Srf acts causally upstream of or within positive regulation of transcription by RNA polymerase II (input Srf) [PMID 15929941]
- Srf acts causally upstream of or within positive regulation of transcription by RNA polymerase II (input Acta2) [PMID 16824956]
- Srf acts causally upstream of or within thyroid gland development [PMID 18952847]
- Srf acts causally upstream of or within hippocampus development [PMID 15837932]
- Srf acts causally upstream of or within branching involved in blood vessel morphogenesis (occurs in cardiovascular system) [PMID 18804439]
- Srf acts causally upstream of or within actin cytoskeleton organization [PMID 15837932]
- Srf acts causally upstream of or within gastrulation [PMID 9799237]
- Srf acts causally upstream of or within trophectodermal cell differentiation [GO_REF:0000008]
- Srf acts causally upstream of or within hematopoietic stem cell differentiation (occurs in bone marrow; results in acquisition of features of hematopoietic multipotent progenitor cell) [PMID 20709909]
- Srf acts causally upstream of or within positive regulation of axon extension (occurs in hippocampal neuron) [PMID 24623780]
- Srf acts causally upstream of or within forebrain development [PMID 20534669]
- Srf acts causally upstream of or within positive regulation of transcription by RNA polymerase II (input Sftpb) [PMID 16510470]
- Srf acts causally upstream of or within sarcomere organization (occurs in cardiovascular system) [PMID 15569937]
- Srf acts causally upstream of or within morphogenesis of an epithelial sheet [PMID 20047077]
- Srf has protein binding; input Pitx2 [PMID 18458156]
- Srf has protein binding; input Smarca4 [PMID 19342595]
- Srf has protein binding; input Zeb1 [PMID 16824956]
- Srf has protein binding; input Uty [PMID 22192413]
- Srf has protein binding; input Barx2 [PMID 11278942]
- Srf has protein binding; input Msx1 [PMID 17030628]
- Srf has protein binding; input Myocd [PMID 17030628, PMID 18945672]
- Srf has sequence-specific DNA binding [PMID 20534669]
- Srf has serum response element binding; input Fos [PMID 2062642]
- Srf has serum response element binding; input Ccn1 [PMID 2062642]
Other statements:
- Srf (located in cytoplasm (part of extraembryonic component)) [PMID 17576768]
- Srf (located in nucleus (part of cardiac muscle cell; part of primitive ventricle cardiac muscle)) [PMID 15929941]
- Srf (located in nucleus (part of extraembryonic component)) [PMID 17576768]
- Srf (located in nucleus) [PMID 12525493]